Reaction: (S)-2-hydroxymethylglutarate:NAD+ oxidoreductase
KEGG reaction R07985

Equation:
2-Formylglutarate + NADH + H+ <=> (S)-2-(Hydroxymethyl)glutarate + NAD+

Compounds:
* NAD+ (C00003, C21H28N7O14P2)
* NADH (C00004, C21H29N7O14P2)
* H+ (C00080, H)
* 2-Formylglutarate (C16159, C6H8O5)
* (S)-2-(Hydroxymethyl)glutarate (C16390, C6H10O5)

Substrate-product pairs:
* NAD+ / NADH (RC00001)
* 2-Formylglutarate / (S)-2-(Hydroxymethyl)glutarate (RC00099)

Pathways:
* Nicotinate and nicotinamide metabolism (map00760)
* Microbial metabolism in diverse environments (map01120)

Enzymes:
* 2-hydroxymethylglutarate dehydrogenase (EC 1.1.1.291)

Orthologs:
* 2-hydroxymethylglutarate dehydrogenase (hgd, K19647)

Cross-references:
* RHEA: 15508

References:
* Alhapel A et al. Molecular and functional analysis of nicotinate catabolism in Eubacterium barkeri. Proc Natl Acad Sci U S A 103:12341-6 (2006) PMID:16894175
